Enho (MGI:MGI:1916888)
Organism: Mus musculus
Type: Gene Ontology causal activity model

Annotated activities:
- Enho acts causally upstream of or within positive regulation of Notch signaling pathway [PMID 25074942]
- Enho has protein binding; input Cntn6 [PMID 25074942]
Other statements:
- Enho (located in plasma membrane) [PMID 25074942]